SLC2A3: innate immunity interactions
Curated in InnateDB. Organism: Homo sapiens.

- SLC2A3 interacts with ELAVL1 (physical association; SLC2A3 rna). anti bait coimmunoprecipitation, epithelial cell, cervical cancer cell line, PMID 19322201
- SLC2A3 physically interacts with SNTA1 (physical interaction). peptide array, PMID 15123239; unspecified method, PMID 15123239